PRKD1 (protein kinase D1)
Homo sapiens, CollecTRI2

Regulator class: candidate transcription cofactor
Content: signed links from curated resources and from text mining of abstracts (ExTRI2); counts in brackets are statements of an increase or a decrease

Activated targets (107):
- ABCB1 (ATP binding cassette subfamily B member 1): ExTRI2; PMID 20934246
- ADAM17 (ADAM metallopeptidase domain 17): ExTRI2; PMID 26947075
- ADRB2 (adrenoceptor beta 2): ExTRI2 (2 up, 0 down); PMID 11238007
- AJUBA (ajuba LIM protein): ExTRI2; PMID 22791710
- AKT1 (AKT serine/threonine kinase 1): ExTRI2 (3 up, 2 down); PMID 28376279, 30845378, 35849090, 24039875, 19896467
- ATP7A (ATPase copper transporting alpha): ExTRI2; PMID 35908410
- ATP7B (ATPase copper transporting beta): ExTRI2; PMID 35908410
- BCL2 (BCL2 apoptosis regulator): ExTRI2 (2 up, 1 down); PMID 28923249, 35835415, 18378685
- BCL2L11 (BCL2 like 11): ExTRI2; PMID 26795455
- BCL6B (BCL6B transcription repressor): ExTRI2; PMID 23515950
- CCN2 (cellular communication network factor 2): ExTRI2; PMID 28360038
- CCND1 (cyclin D1): ExTRI2; PMID 22791710
- CD2 (CD2 molecule): ExTRI2; PMID 14563314
- CD274 (CD274 molecule): ExTRI2; PMID 22204817
- CD4 (CD4 molecule): ExTRI2; PMID 14563314
- CD5 (CD5 molecule): ExTRI2; PMID 14563314
- CFLAR (CASP8 and FADD like apoptosis regulator): ExTRI2; PMID 14654790
- CHUK (component of inhibitor of nuclear factor kappa B kinase complex): ExTRI2; PMID 25170774
- CREB1 (cAMP responsive element binding protein 1): ExTRI2 (5 up, 1 down); PMID 17389598, 20715116, 23517696, 20497126, 35595103
- CTTN (cortactin): ExTRI2 (2 up, 0 down); PMID 19038333, 20363754, 32446697, 27179075, 23926335
- CXCL5 (C-X-C motif chemokine ligand 5): ExTRI2; PMID 28360038
- CXCL6 (C-X-C motif chemokine ligand 6): ExTRI2 (2 up, 0 down); PMID 30634975
- CXCL8 (C-X-C motif chemokine ligand 8): ExTRI2 (7 up, 0 down); PMID 30181697, 17442957, 24828530, 21993564, 35028455, 28230729, 36936923
- DCSTAMP (dendrocyte expressed seven transmembrane protein): ExTRI2 (2 up, 0 down); PMID 23430742
- EFNB2 (ephrin B2): ExTRI2; PMID 27013613
- EGF (epidermal growth factor): ExTRI2; PMID 26947075
- EGR3 (early growth response 3): ExTRI2; PMID 18059339
- EPHB2 (EPH receptor B2): ExTRI2; PMID 19289471
- ESR1 (estrogen receptor 1): ExTRI2; PMID 25287328
- F3 (coagulation factor III, tissue factor): ExTRI2 (3 up, 0 down); PMID 23001835, 25465717
- FASN (fatty acid synthase): ExTRI2 (2 up, 0 down); PMID 33675805
- FGF2 (fibroblast growth factor 2): ExTRI2; PMID 24532656
- FOS (Fos proto-oncogene, AP-1 transcription factor subunit): ExTRI2; PMID 14963034
- GAS6 (growth arrest specific 6): ExTRI2; PMID 35595103
- GDNF (glial cell derived neurotrophic factor): ExTRI2 (2 up, 0 down); PMID 23553603
- HDAC5 (histone deacetylase 5): ExTRI2 (4 up, 3 down); PMID 35318161, 18218981, 20497126, 16584705, 33519497, 21795686, 33772088
- HIF1A (hypoxia inducible factor 1 subunit alpha): ExTRI2; PMID 31875433, 29901206
- HMOX1 (heme oxygenase 1): ExTRI2; PMID 36525926
- HSPB1 (heat shock protein family B (small) member 1): ExTRI2 (3 up, 0 down); PMID 15728188, 19767773, 32351396, 17570131
- HSPB2 (heat shock protein family B (small) member 2): ExTRI2 (2 up, 0 down); PMID 28032559, 20497126
- ICAM1 (intercellular adhesion molecule 1): ExTRI2; PMID 36936923
- IFNB1 (interferon beta 1): ExTRI2 (3 up, 0 down); PMID 25170774
- IFNG (interferon gamma): ExTRI2 (2 up, 0 down); PMID 26282882, 25517939
- IL13 (interleukin 13): ExTRI2 (2 up, 0 down); PMID 19932769
- IL1B (interleukin 1 beta): ExTRI2; PMID 31517390
- IL6 (interleukin 6): ExTRI2 (4 up, 0 down); PMID 31289638, 37039152, 24828530
- INS (insulin): ExTRI2 (2 up, 0 down); PMID 29577067, 31591827
- INSR (insulin receptor): ExTRI2 (2 up, 0 down); PMID 20674666
- IRF1 (interferon regulatory factor 1): ExTRI2 (2 up, 0 down); PMID 25170774
- KCNA5 (potassium voltage-gated channel subfamily A member 5): ExTRI2; PMID 23517696
- KCNE1 (potassium voltage-gated channel subfamily E regulatory subunit 1): ExTRI2; PMID 27194473
- KCNQ1 (potassium voltage-gated channel subfamily Q member 1): ExTRI2; PMID 27194473
- LEP (leptin): ExTRI2; PMID 18179777
- LIMK1 (LIM domain kinase 1): ExTRI2; PMID 21832093
- LOXL3 (lysyl oxidase like 3): ExTRI2; PMID 22791710
- LPL (lipoprotein lipase): ExTRI2 (3 up, 0 down); PMID 18583709, 32237906
- MAP2K4 (mitogen-activated protein kinase kinase 4): ExTRI2; PMID 20082306
- MAP3K5 (mitogen-activated protein kinase kinase kinase 5): ExTRI2; PMID 15755722
- MAP4K1 (mitogen-activated protein kinase kinase kinase kinase 1): ExTRI2 (3 up, 0 down); PMID 15743830
- MAPK1 (mitogen-activated protein kinase 1): ExTRI2 (3 up, 0 down); PMID 14963034, 20082306, 16006559
- MAPK14 (mitogen-activated protein kinase 14): ExTRI2 (3 up, 0 down); PMID 14573624, 29999239
- MAPK7 (mitogen-activated protein kinase 7): ExTRI2 (2 up, 0 down); PMID 19666008
- MAPK8 (mitogen-activated protein kinase 8): ExTRI2 (5 up, 2 down); PMID 14573624, 20082306, 20101234, 10523301, 12223477, 15755722
- MDK (midkine): ExTRI2; PMID 14963034
- MEF2A (myocyte enhancer factor 2A): ExTRI2 (2 up, 0 down); PMID 18378694, 19655095
- MEF2C (myocyte enhancer factor 2C): ExTRI2 (4 up, 0 down); PMID 21848513, 26192751, 32485181, 19124542
- MMP1 (matrix metallopeptidase 1): ExTRI2; PMID 15190081
- MMP3 (matrix metallopeptidase 3): ExTRI2 (4 up, 0 down); PMID 21867693, 12882799, 15190081, 16565381
- MRC1 (mannose receptor C-type 1): ExTRI2; PMID 35028455
- NOS3 (nitric oxide synthase 3): ExTRI2; PMID 36525926, 24928905
- NPAS4 (neuronal PAS domain protein 4): ExTRI2; PMID 33772088
- NR4A1 (nuclear receptor subfamily 4 group A member 1): ExTRI2 (9 up, 0 down); PMID 15738054, 15623513, 18332134, 22628435
- NR4A2 (nuclear receptor subfamily 4 group A member 2): ExTRI2; PMID 20715116
- NTS (neurotensin): ExTRI2; PMID 15123666
- PAK4 (p21 (RAC1) activated kinase 4): ExTRI2; PMID 21832093
- PARP12 (poly(ADP-ribose) polymerase family member 12): ExTRI2; PMID 34969853
- PDGFB (platelet derived growth factor subunit B): ExTRI2; PMID 17947801
- PI4KB (phosphatidylinositol 4-kinase beta): ExTRI2; PMID 28228588, 16100512, 16912074
- PIK3C3 (phosphatidylinositol 3-kinase catalytic subunit type 3): ExTRI2 (2 up, 0 down); PMID 22302000, 24264886
- PKD2 (polycystin 2, transient receptor potential cation channel): ExTRI2; PMID 21527521, 15975900
- PKM (pyruvate kinase M1/2): ExTRI2; PMID 31875433
- PPARGC1A (PPARG coactivator 1 alpha): ExTRI2 (2 up, 0 down); PMID 19448709, 18434626
- PPP3CA (protein phosphatase 3 catalytic subunit alpha): ExTRI2; PMID 28360038
- PTGS2 (prostaglandin-endoperoxide synthase 2): ExTRI2 (14 up, 0 down); PMID 21292998, 28032559, 23401561, 28288820, 19794144, 23326583
- PTK2B (protein tyrosine kinase 2 beta): ExTRI2; PMID 31994829
- PTRH2 (peptidyl-tRNA hydrolase 2): ExTRI2; PMID 18703509
- RAP1A (RAP1A, member of RAS oncogene family): ExTRI2 (2 up, 0 down); PMID 16111639, 26554024, 22311617
- RPS6KA1 (ribosomal protein S6 kinase A1): ExTRI2; PMID 14963034
- SELE (selectin E): ExTRI2; PMID 36936923
- SELP (selectin P): ExTRI2; PMID 17951978
- SLTM (SAFB like transcription modulator): ExTRI2; PMID 33917539
- SMAD7 (SMAD family member 7): ExTRI2; PMID 15033458
- SNAPIN (SNAP associated protein): ExTRI2; PMID 21102408
- SOD2 (superoxide dismutase 2): ExTRI2 (2 up, 0 down); PMID 16166634
- SOS1 (SOS Ras/Rac guanine nucleotide exchange factor 1): ExTRI2; PMID 30631038
- SOX9 (SRY-box transcription factor 9): ExTRI2 (2 up, 0 down); PMID 28332126
- SP7 (Sp7 transcription factor): ExTRI2 (2 up, 0 down); PMID 16000303
- STAR (steroidogenic acute regulatory protein): ExTRI2; PMID 21047949
- STK17B (serine/threonine kinase 17b): ExTRI2 (3 up, 0 down); PMID 21148796
- TCAP (titin-cap): ExTRI2; PMID 15514163
- TNF (tumor necrosis factor): ExTRI2; PMID 19932769
- TNFAIP3 (TNF alpha induced protein 3): ExTRI2; PMID 16936197
- TNFRSF8 (TNF receptor superfamily member 8): ExTRI2; PMID 19932769
- TNNI3 (troponin I3, cardiac type): ExTRI2 (2 up, 0 down); PMID 29669813, 15514163, 19381846, 18164589
- TRIM63 (tripartite motif containing 63): ExTRI2; PMID 26137861, 33519497
- VCAM1 (vascular cell adhesion molecule 1): ExTRI2; PMID 36936923
- VEGFA (vascular endothelial growth factor A): ExTRI2 (3 up, 0 down); PMID 36525926, 20857418, 23503467

Repressed targets (47):
- MMP9 (matrix metallopeptidase 9): ExTRI2 (1 up, 1 down); PMID 20160036, 26775353
- SLC12A6 (solute carrier family 12 member 6): ExTRI2; PMID 33904160
- IGF1R (insulin like growth factor 1 receptor): ExTRI2; PMID 19608011
- OCLN (occludin): ExTRI2; PMID 24665409
- CASP3 (caspase 3): ExTRI2; PMID 36525926
- PSMD2 (proteasome 26S subunit ubiquitin receptor, non-ATPase 2): ExTRI2; PMID 19302755
- CTNND1 (catenin delta 1): ExTRI2; PMID 24665409
- TRPV1 (transient receptor potential cation channel subfamily V member 1): ExTRI2; PMID 35802479
- MYC (MYC proto-oncogene, bHLH transcription factor): ExTRI2 (0 up, 2 down); PMID 30845378, 17979146
- KRT10 (keratin 10): ExTRI2 (0 up, 2 down); PMID 18259765
- CDH5 (cadherin 5): ExTRI2 (1 up, 1 down); PMID 23168683, 36525926
- CLDN1 (claudin 1): ExTRI2 (0 up, 3 down); PMID 24265314
- AR (androgen receptor): ExTRI2 (1 up, 2 down); PMID 19767773, 18602367
- YAP1 (Yes1 associated transcriptional regulator): ExTRI2 (1 up, 1 down); PMID 28360038, 30845378
- KDR (kinase insert domain receptor): ExTRI2 (2 up, 1 down); PMID 31492751
- DNAH8 (dynein axonemal heavy chain 8): ExTRI2; PMID 19302755
- DUSP1 (dual specificity phosphatase 1): ExTRI2; PMID 33980612
- IVL (involucrin): ExTRI2 (0 up, 2 down); PMID 18259765
- CFL1 (cofilin 1): ExTRI2 (1 up, 4 down); PMID 21832093, 29656400, 24840177, 23841590, 19567672, 24345679
- CTNNB1 (catenin beta 1): ExTRI2 (0 up, 4 down); PMID 25149539, 29108267, 35440696, 17979146, 18765827
- GSK3B (glycogen synthase kinase 3 beta): ExTRI2; PMID 22855295
- SNAI1 (snail family transcriptional repressor 1): ExTRI2 (3 up, 2 down); PMID 34351044, 22791710, 30451989, 37611675, 31114028, 25203322
- HDAC7 (histone deacetylase 7): ExTRI2; PMID 15738054, 19029091, 25266776
- ADRB3 (adrenoceptor beta 3): ExTRI2; PMID 30389661
- CYP11B2 (cytochrome P450 family 11 subfamily B member 2): ExTRI2 (1 up, 1 down); PMID 17299068, 16973724
- ADIPOQ (adiponectin, C1Q and collagen domain containing): ExTRI2 (0 up, 3 down); PMID 21345437
- ACACA (acetyl-CoA carboxylase alpha): ExTRI2 (1 up, 1 down); PMID 33675805
- ABCA1 (ATP binding cassette subfamily A member 1): ExTRI2 (0 up, 5 down); PMID 18845787, 21345437
- PRKD2 (protein kinase D2): ExTRI2 (1 up, 1 down); PMID 30845378, 15975900
- MTA1 (metastasis associated 1): ExTRI2 (0 up, 2 down); PMID 29465084
- CDK1 (cyclin dependent kinase 1): ExTRI2; PMID 30845378
- JUN (Jun proto-oncogene, AP-1 transcription factor subunit): ExTRI2 (0 up, 2 down); PMID 20082306, 11401472
- BAX (BCL2 associated X, apoptosis regulator): ExTRI2; PMID 36525926
- CDH1 (cadherin 1): ExTRI2 (1 up, 2 down); PMID 34351044, 20940406, 24665409
- NBN (nibrin): ExTRI2; PMID 17024177
- DLC1 (DLC1 Rho GTPase activating protein): ExTRI2 (0 up, 2 down); PMID 21087603, 30045871
- IL2RA (interleukin 2 receptor subunit alpha): ExTRI2; PMID 14563314
- DUSP6 (dual specificity phosphatase 6): ExTRI2; PMID 33980612
- MMP2 (matrix metallopeptidase 2): ExTRI2 (1 up, 1 down); PMID 26775353, 20160036
- SSH1 (slingshot protein phosphatase 1): ExTRI2; PMID 19567672, 19329994, 24345679, 21525957, 24840177
- NFKBIA (NFKB inhibitor alpha): ExTRI2 (0 up, 2 down); PMID 30619291
- TJP1 (tight junction protein 1): ExTRI2; PMID 24665409
- TBX5 (T-box transcription factor 5): ExTRI2 (1 up, 1 down); PMID 31784580
- RUNX2 (RUNX family transcription factor 2): ExTRI2 (1 up, 1 down); PMID 29999239, 19029091, 31831592
- IRS1 (insulin receptor substrate 1): ExTRI2 (0 up, 2 down); PMID 22227580
- CXCR4 (C-X-C motif chemokine receptor 4): ExTRI2 (0 up, 2 down); PMID 27127886
- SMAD6 (SMAD family member 6): ExTRI2; PMID 15033458

Targets with no sign in the literature, given a positive sign by the database's default rules (48):
- RIN1 (Ras and Rab interactor 1): ExTRI2; PMID 21209314, 15728188
- VASP (vasodilator stimulated phosphoprotein): ExTRI2; PMID 23846685, 30968998
- TSC1 (TSC complex subunit 1): ExTRI2; PMID 21209314
- PTPN6 (protein tyrosine phosphatase non-receptor type 6): ExTRI2; PMID 27670070
- DLGAP5 (DLG associated protein 5): ExTRI2; PMID 35873473
- IRAK1 (interleukin 1 receptor associated kinase 1): ExTRI2; PMID 22928050
- IL11 (interleukin 11): ExTRI2; PMID 30181697
- PCNA (proliferating cell nuclear antigen): ExTRI2; PMID 18259765
- PEA15 (proliferation and apoptosis adaptor protein 15): ExTRI2; PMID 27053111
- KLK3 (kallikrein related peptidase 3): ExTRI2; PMID 18602367
- MCOLN1 (mucolipin TRP cation channel 1): ExTRI2; PMID 22268962
- KRT5 (keratin 5): ExTRI2; PMID 16098040
- MARCKS (myristoylated alanine rich protein kinase C substrate): ExTRI2; PMID 8601451
- DNM1L (dynamin 1L): ExTRI2; PMID 29313986
- PRRT2 (proline rich transmembrane protein 2): ExTRI2; PMID 15842253
- SSH2 (slingshot protein phosphatase 2): ExTRI2; PMID 25568344, 29656400
- KRT14 (keratin 14): ExTRI2; PMID 18259765
- PLEK (pleckstrin): ExTRI2; PMID 11903052
- PTEN (phosphatase and tensin homolog): ExTRI2; PMID 23129748
- RAB6A (RAB6A, member RAS oncogene family): ExTRI2; PMID 22909819
- MT2A (metallothionein 2A): ExTRI2; PMID 14550308
- KAT7 (lysine acetyltransferase 7): ExTRI2; PMID 33014433
- RABEP1 (rabaptin, RAB GTPase binding effector protein 1): ExTRI2; PMID 22975325
- HSPB6 (heat shock protein family B (small) member 6): ExTRI2; PMID 26443497
- CDKL5 (cyclin dependent kinase like 5): ExTRI2; PMID 36568277
- GATA1 (GATA binding protein 1): ExTRI2; PMID 22983445
- RHOA (ras homolog family member A): ExTRI2; PMID 22228765
- SMO (smoothened, frizzled class receptor): ExTRI2; PMID 19158352
- MECP2 (methyl-CpG binding protein 2): ExTRI2; PMID 36568277
- RAB8A (RAB8A, member RAS oncogene family): ExTRI2; PMID 22909819
- OSBP (oxysterol binding protein): ExTRI2; PMID 20444975, 28228588
- MANF (mesencephalic astrocyte derived neurotrophic factor): ExTRI2; PMID 20363754
- KIDINS220 (kinase D interacting substrate 220): ExTRI2; PMID 14971036, 19903810, 16651260
- TFAP2A (transcription factor AP-2 alpha): ExTRI2; PMID 18845787
- CDC25C (cell division cycle 25C): ExTRI2; PMID 30958903, 35440696
- TTN (titin): ExTRI2; PMID 32351396
- SPRY2 (sprouty RTK signaling antagonist 2): ExTRI2; PMID 37045830
- CDH2 (cadherin 2): ExTRI2; PMID 29133434
- DENND2B (DENN domain containing 2B): ExTRI2; PMID 29030480
- TLR5 (toll like receptor 5): ExTRI2; PMID 20557879, 17442957
- KCNV2 (potassium voltage-gated channel modifier subfamily V member 2): ExTRI2; PMID 29949809
- MARK2 (microtubule affinity regulating kinase 2): ExTRI2; PMID 19011111
- OXTR (oxytocin receptor): ExTRI2; PMID 35104164
- FOXG1 (forkhead box G1): ExTRI2; PMID 36568277
- SACK1G (scaffolding CK1 anchoring protein G): ExTRI2; PMID 32570757
- ITGB1 (integrin subunit beta 1): ExTRI2; PMID 16111639
- RTKN (rhotekin): ExTRI2; PMID 22228765
- SYT2 (synaptotagmin 2): ExTRI2; PMID 22909819
